2-methyl-3-hydroxy-butyryl-CoA (cpd02691) in ModelSEED biochemistry

formula C26H40N7O18P3S, charge -4, mass 864.0; SMILES C[C@H](O)[C@H](C)C(=O)SCCNC(=O)CCNC(=O)[C@H](O)C(C)(C)COP(=O)([O-])OP(=O)([O-])OC[C@H]1O[C@@H](n2cnc3c(N)ncnc32)[C@H](O)[C@@H]1OP(=O)([O-])[O-]; InChIKey PEKYNTFSOBAABV-LQUDNSJZSA-J

Synonyms: (2S,3S)-3-Hydroxy-2-methylbutanoyl-CoA; (2S,3S)-3-hydroxy-2-methylbutanoyl-CoA; (2S,3S)-3-hydroxy-2-methylbutanoyl-CoA tetraanion; (2S,3S)-3-hydroxy-2-methylbutanoyl-coenzyme A(4-); (2S,3S)-3-hydroxy-2-methylbutyryl-CoA; (S)-3-Hydroxy-2-methylbutyryl-CoA; (S)-3-hydroxy-2-methylbutyryl-CoA; 2-methyl-3-hydroxybutyryl-CoA

KEGG C04405; MetaCyc 2-METHYL-3-HYDROXY-BUTYRYL-COA; ChEBI 57312; BiGG 3hmbcoa

Formed in:
- H2O + tigyl-CoA <=> 2-methyl-3-hydroxy-butyryl-CoA (rxn11185)
- H2O + M_2Methyl_but_2_enoyl_CoA <=> H+ + 2-methyl-3-hydroxy-butyryl-CoA (rxn11385)
- 2-methyl-3-hydroxy-butyryl-CoA [inside] <=> 2-methyl-3-hydroxy-butyryl-CoA [outside] (rxn33457)
Consumed in:
- NAD + 2-methyl-3-hydroxy-butyryl-CoA <=> NADH + H+ + 2-Methylacetoacetyl-CoA (rxn02933, EC 1.1.1.178, 1.1.1.35)
- 2-methyl-3-hydroxy-butyryl-CoA <=> H2O + Tiglyl-CoA (rxn02934, EC 4.2.1.17)
- NAD + 2-methyl-3-hydroxy-butyryl-CoA => NADH + ADP + 2-Methylacetoacetyl-CoA (rxn31677, EC 1.1.1.35)